3,5,7,9,11,13,15,17,19-nonaoxoicosanoate (cpd23657) in ModelSEED biochemistry

formula C20H21O11, charge -1, mass 438.0; SMILES CC(=O)CC(=O)CC(=O)CC(=O)CC(=O)CC(=O)CC(=O)CC(=O)CC(=O)CC(=O)[O-]; InChIKey IIQCJOQENFQELS-UHFFFAOYSA-M

MetaCyc CPD-12955

Formed in:
- H2O + 5 NADPH + Acetyl-CoA + 3 H+ + 9 Malonyl-CoA <=> 5 NADP + 10 CoA + 9 CO2 + 3,5,7,9,11,13,15,17,19-nonaoxoicosanoate (rxn22284)
- H2O + 9 H+ + 10 Malonyl-CoA <=> 10 CoA + 10 CO2 + 3,5,7,9,11,13,15,17,19-nonaoxoicosanoate (rxn47158)
- H2O + Acetyl-CoA + 8 H+ + 9 Malonyl-CoA <=> 10 CoA + 9 CO2 + 3,5,7,9,11,13,15,17,19-nonaoxoicosanoate (rxn57028)
Consumed in:
- 3 H+ + 3,5,7,9,11,13,15,17,19-nonaoxoicosanoate => 3 H2O + CO2 + UWM6 (rxn22286)
- 3 NADPH + O2 + 4 H+ + 3,5,7,9,11,13,15,17,19-nonaoxoicosanoate => 5 H2O + 3 NADP + CO2 + UWM6 (rxn42765)
- 3,5,7,9,11,13,15,17,19-nonaoxoicosanoate => 2 H2O + 3,5-dioxo-6-[4,5,7-trihydroxy-3-(3-oxobutanoyl)naphthalen-2-yl]hexanoate (rxn43833)